Data on one enzyme class from the literature (BRENDA)
Reaction: S-adenosyl-L-methionine + Columbamine = S-adenosyl-L-homocysteine + palmatine

Substrates and products:
- S-adenosyl-L-methionine + columbamine -> S-adenosyl-L-homocysteine + palmatine; Berberis wilsoniae, Berberis aggregata, Coptis japonica [Rueffer 1986, Morishige 2002]

Inhibitors (-):
- S-adenosyl-L-homocysteine; Berberis wilsoniae [Rueffer 1986]

KM:
- 0.0013 mM for Columbamine; Berberis wilsoniae, Berberis aggregata [Rueffer 1986]
- 0.0015 mM for S-adenosyl-L-methionine; Berberis wilsoniae, Berberis aggregata [Rueffer 1986]

Localisation:
- vesicular fraction; Berberis wilsoniae, Berberis aggregata [Rueffer 1986]

Source tissue:
- cell suspension culture; Berberis wilsoniae, Berberis aggregata [Rueffer 1986]

Molecular weight:
- 52000 Da (gel filtration); Berberis wilsoniae, Berberis aggregata [Rueffer 1986]

Temperature optimum:
- 20 °C; Berberis wilsoniae, Berberis aggregata [Rueffer 1986]

Cloning:
- expression in Escherichia coli; Coptis japonica [Morishige 2002]

Purification:
- partial; Berberis wilsoniae, Berberis aggregata [Rueffer 1986]

Enzyme: EC 2.1.1.118: columbamine O-methyltransferase.
Class: Transferases > Transferring one-carbon groups > Methyltransferases
Synonyms: methyltransferase, columbamine
KEGG pathways: Biosynthesis of secondary metabolites; Isoquinoline alkaloid biosynthesis
MetaCyc pathways: palmatine biosynthesis
Protein:
- Berberis aggregata, Coptis japonica [Rueffer 1986, Morishige 2002]
- var. subcaulialate; Berberis wilsoniae [Rueffer 1986]

References:
[Rueffer 1986] Rueffer, M.; Amann, M.; Zenk, M.H. S-Adenosyl-L-methionine:columbamine-O-methyl transferase, a compartmentalized enzyme in protoberberine biosynthesis (1986), Plant Cell Rep., 3, 182-185.
[Morishige 2002] Morishige, T.; Dubouzet, E.; Choi, K.B.; Yazaki, K.; Sato, F. Molecular cloning of columbamine O-methyltransferase from cultured Coptis japonica cells (2002), Eur. J. Biochem., 269, 5659-5667.